Curated chemical-gene interactions, Comparative Toxicogenomics Database
Organism: organism not stated

Interactions in context:
- the compound binds to and results in increased activity of HTR2B protein (PMID 19092640)

Compound: Methylergonovine (MeSH D008755)
